NR2F6 (nuclear receptor subfamily 2 group F member 6)
Homo sapiens, OmniPath curated transcription factor targets

Targets, with the resources that list them (5):
- APOA2 (apolipoprotein A2): CollecTRI, DoRothEA, ExTRI, TRRUST; PMID 1639815
- APOB (apolipoprotein B): CollecTRI, DoRothEA, ExTRI, ReMap, TRRUST; PMID 1639815
- APOC3 (apolipoprotein C3): CollecTRI, DoRothEA, ExTRI, TRRUST; PMID 1639815
- CYP19A1 (cytochrome P450 family 19 subfamily A member 1): CollecTRI, DoRothEA, ExTRI, TRRUST; PMID 11850205, 11973645, 15955695
- LHCGR (luteinizing hormone/choriogonadotropin receptor): CollecTRI, DoRothEA, DoRothEA-A, SIGNOR, TFactS, TRRD, TRRUST; PMID 10644740, 11682620
